L-isoleucine biosynthesis in Streptococcus pneumoniae (strain ATCC BAA-255 / R6)

Class: Amino-acid biosynthesis

Sub-pathway: L-isoleucine from 2-oxobutanoate
Step 2 of 4: Ketol-acid reductoisomerase (NADP(+)), gene ilvC (spr0403), UniProt Q8DR03, EC 1.1.1.86
  (2R)-2,3-dihydroxy-3-methylbutanoate + NADP(+) = (2S)-2-acetolactate + NADPH + H(+) [RHEA:22068]
  (2R,3R)-2,3-dihydroxy-3-methylpentanoate + NADP(+) = (S)-2-ethyl-2-hydroxy-3-oxobutanoate + NADPH + H(+) [RHEA:13493]
  Cofactors: Mg(2+)
  Evidence for the pathway: by sequence model
Step 3 of 4: Dihydroxy-acid dehydratase, gene ilvD (spr1935), UniProt P65160, EC 4.2.1.9
  (2R)-2,3-dihydroxy-3-methylbutanoate => 3-methyl-2-oxobutanoate + H2O [RHEA:24809]
  (2R,3R)-2,3-dihydroxy-3-methylpentanoate => (S)-3-methyl-2-oxopentanoate + H2O [RHEA:27694]
  Cofactors: [2Fe-2S] cluster, Mg(2+)
  Evidence for the pathway: by sequence model
